Type: synthetic organic

Targets:
δ receptor (agonist; pKi 8.5; guinea pig; PMID 1310142)
κ receptor (agonist; pKi 7.4; guinea pig; PMID 1310142)
μ receptor (agonist; pKi 10.6; guinea pig; PMID 1310142)

Ligand: carfentanil